Pathway figure: This diagram summarizes the signaling pathway in thyroid carcinomas
Paper: Comprehensive Literature Review: Recent Advances in Diagnosing and Managing Patients with Poorly Differentiated Thyroid Carcinoma. Jack Hannallah, et al. Int J Endocrinol. 2013;2013:317487. PMC3583082, Figure 3
Possible Homo sapiens genes, matched automatically to the figure's text: BRAF, PTEN, MTOR, CTNNB1
